Coriariin A
KEGG compound C10218

[Properties]
* Formula: C82H58O52
* Exact mass: 1874.1894
* Mol weight: 1875.30

[Classification]
* Phytochemical compounds > Others > Tannins and galloyl derivatives > Ellagitannins

[Cross-references]
* CAS: 89871-78-3
* PubChem: 12404
* KNApSAcK: C00002914
* NIKKAJI: J350.464F
